Automatic matches of the figure's words to Homo sapiens gene names (unchecked): MTOR, CCL5, CXCL10, IFNG

Caption: Multifaceted mechanism of KTC1101 in anti-tumor therapy and immunomodulation. The diagram delineates the inhibition of PI3K signaling within tumor cells by KTC1101, leading to reduced cell proliferation through downstream effects on AKT and mTOR pathways. Additionally, the synergistic effects of KTC1101 when combined with anti-PD-1 therapy are highlighted, showing the suppression of regulatory T cells (Tregs) and the activation of CD8+ T cells. This is facilitated by increased pro-inflammatory cytokines and chemokines, such as IFNγ, CCL5, and CXCL10, which promote a T-cell inflammatory environment conducive to tumor regression. The graphic also indicates the shift in macrophage phenotype from M2 to M1, signifying the immunomodulatory impact of KTC1101 on innate immune cells
Paper: A novel pan-PI3K inhibitor KTC1101 synergizes with anti-PD-1 therapy by targeting tumor suppression and immune activation. Xin Peng, et al. Mol Cancer. 2024;23(NA). PMC10938783, F7
Pathway figure: Multifaceted mechanism of KTC1101 in anti-tumor therapy and immunomodulation
